Relations of Homo sapiens FGFR1 in Comparative Toxicogenomics Database, through Pathway Commons
Gene-to-gene relations here were derived automatically, often by joining two papers through a shared chemical. They need not mean that one gene acts on the other.

FGFR1 controls expression of HGF.
FGFR1 has its expression controlled by INS [PMID 28628672]; NOG [PMID 27188386].
FGFR1 has its state changed by AKR1C3 [PMID 8849686, 21910479]; AKR7A2 [PMID 8849686, 21910479]; ALB [PMID 8849686, 11961005]; ALOX5 [PMID 8849686, 10698703]; AOC3 [PMID 8849686, 16081681]; APP [PMID 8849686, 12192006, 24276282]; ATP7A [PMID 8849686, 29058724]; CAT [PMID 7491977, 8849686, 9825118, 11297530, 11641398, 18930813 and 7 more]; CSF2 [PMID 8849686, 37871686]; CXCL8 [PMID 25435355, 28238931]; CYP1A1 [PMID 8849686, 25061110]; CYP1A2 [PMID 8849686, 25061110]; CYP2C9 [PMID 8849686, 25061110]; CYP2D6 [PMID 8849686, 25061110]; CYP2E1 [PMID 8849686, 25061110]; CYP3A4 [PMID 8849686, 25061110]; CYP4A11 [PMID 8849686, 25061110]; DCXR [PMID 8849686, 28595002]; FGF2 [PMID 1379698, 1656221, 8622701, 9139660, 11294897, 14613973 and 1 more]; GPX1 [PMID 8824885, 8849686]; HPSE [PMID 12604602, 17121850]; HSPA1A [PMID 25435355, 31730894]; HTN3 [PMID 8849686, 18975018]; IAPP [PMID 8849686, 23793354]; IFNG [PMID 8849686, 24518246].
FGFR1 has its state changed by IGF1 [PMID 8849686, 22843358]; IL13 [PMID 8849686, 24518246]; IL1B [PMID 8849686, 10802230]; INS [PMID 8849686, 22031853]; NQO1 [PMID 8849686, 9343371, 15044633]; POR [PMID 8849686, 20561902, 21215309, 25061110, 27558805, 29058724]; PRDX1 [PMID 8849686]; PRKCD [PMID 8849686, 25523949]; PRNP [PMID 8849686, 17112476]; SIRT6 [PMID 8849686, 36356655]; SLC45A4 [PMID 8849686, 29058724]; SNCA [PMID 8849686]; SOD1 [PMID 8824885, 8849686]; SOD2 [PMID 8849686, 10464329, 11297530, 12538496, 16162655, 16910777 and 5 more]; TNF [PMID 7534305, 8849686, 9374527, 10802230, 12723939, 19608869 and 1 more]; VEGFA [PMID 1374684, 1381348, 1656221, 2466336, 2833705, 7543144 and 126 more].
FGFR1 is affected by 17beta-estradiol [PMID 19167446]; 2,2',4,4'-Tetrabromodiphenyl ether [PMID 19095052]; 2,3,7,8-tetrachlorodibenzodioxine [PMID 19933214, 21632981]; 3-isobutyl-1-methyl-7H-xanthine [PMID 28628672]; 4,4'-sulfonyldiphenol [PMID 28628672, 31601247]; 4-hydroxynon-2-enal [PMID 12419474]; 5-aza-2'-deoxycytidine [PMID 17785578]; Aflatoxin B2 alpha [PMID 30157460]; Arsenic Trioxide [PMID 15761015, 17027752, 17258074, 19128835, 20458559, 27794399]; CGP 52608 [PMID 28238834]; Copper [PMID 30911355]; N(alpha)-methyl-L-tryptophan [PMID 31054353]; PD-166866 [PMID 15121739, 15522930, 15773903]; PD173074 [PMID 22683780, 27794399]; Resveratrol [PMID 12002526]; SU5402 [PMID 12421715, 12704805, 15255957, 15298682, 15631803, 15936332 and 6 more]; Salinomycin [PMID 19682730]; acrolein [PMID 32699268]; acrylamide [PMID 14733594]; all-trans-retinoic acid [PMID 15498508]; alpha-pinene [PMID 32699268]; benzo[a]pyrene [PMID 22316170, 25435355, 26238291, 27901495, 32234424]; bis(2-ethylhexyl) phthalate [PMID 31163220]; bisphenol A [PMID 20678512, 25181051, 26063408, 31601247, 32156529]; cadmium atom [PMID 23369406].
FGFR1 is affected by cadmium dichloride [PMID 12760830]; calcitriol [PMID 26485663]; carbamazepine [PMID 24752500]; chelator [PMID 30911355]; chlorpromazine [PMID 15924885]; cisplatin [PMID 27392435]; colforsin daropate hydrochloride [PMID 10320526]; copper(II) chloride [PMID 17211630]; coumestrol [PMID 19167446]; crocidolite asbestos [PMID 23634900]; cyclosporin A [PMID 25562108]; dexamethasone [PMID 28628672]; diclofenac [PMID 24752500]; dimethylarsinous acid [PMID 16507463]; dorsomorphin [PMID 27188386]; doxorubicin [PMID 29803840]; ellagic acid [PMID 12002526]; entinostat [PMID 26272509, 27188386]; ethyl trans-caffeate [PMID 24892518]; folic acid [PMID 21867686]; formaldehyde [PMID 23649840]; fulvestrant [PMID 31601247]; heparan sulfate; heparin; hydrogen peroxide [PMID 8849686, 12419474].
FGFR1 is affected by indometacin [PMID 28628672]; isotretinoin [PMID 20436886]; lead diacetate [PMID 22839698]; lenalidomide [PMID 30834740]; malathion [PMID 32069766]; methylarsonous acid [PMID 22108045]; methylmercury chloride [PMID 28001369]; orantinib [PMID 16144927]; ozone [PMID 32699268]; paracetamol [PMID 21420995, 29067470, 33387578]; paraoxon [PMID 24413757]; piperine; pomalidomide [PMID 30834740]; ponatinib [PMID 19878872, 21482694, 21561767, 22238366, 22875613]; sodium arsenite [PMID 16876216, 21281968, 32736004, 35314868]; sodium dichromate [PMID 12760830]; sunitinib [PMID 31533062]; tamibarotene [PMID 15498508]; taurine [PMID 16579726]; thalidomide [PMID 30834740]; tocopherol [PMID 15144885]; urea [PMID 16000000]; urethane [PMID 28818685]; valproic acid [PMID 19136453, 23179753, 25979313, 29154799]; volatile organic compound [PMID 32699268].
FGFR1 is affected by vorinostat [PMID 26272509, 27188386]; zinc protoporphyrin [PMID 22839698].
FGFR1 is in a complex with ANOS1 [PMID 19696444]; FGF1 [PMID 15689573, 20422052]; FGF2 [PMID 15689573]; RORA.